Relations of Homo sapiens HINFP in Comparative Toxicogenomics Database, through Pathway Commons
Gene-to-gene relations here were derived automatically, often by joining two papers through a shared chemical. They need not mean that one gene acts on the other.

HINFP has its expression controlled by INS [PMID 28628672].
HINFP is affected by 2-methylcholine [PMID 21179406]; 3-isobutyl-1-methyl-7H-xanthine [PMID 28628672]; 4,4'-sulfonyldiphenol [PMID 28628672]; Arsenic Trioxide [PMID 22521957]; CGP 52608 [PMID 28238834]; aflatoxin B1 [PMID 27153756]; aristolochic acid A [PMID 33212167]; bisphenol A [PMID 28628672, 31601247]; cyclosporin A [PMID 19770486, 20106945, 25562108]; deoxynivalenol [PMID 33890134]; dexamethasone [PMID 28628672]; ethyl methanesulfonate [PMID 23649840]; formaldehyde [PMID 23649840]; fulvestrant [PMID 31601247]; hydralazine [PMID 17183730]; indometacin [PMID 28628672]; methyl methanesulfonate [PMID 23649840]; sunitinib [PMID 31533062]; temozolomide [PMID 31758290]; urethane [PMID 28818685]; valproic acid [PMID 17183730, 23179753].
HINFP is in a complex with RORA.